A biosynthetic gene cluster
Organism: Coniophora puteana RWD-64-598 SS2 (NCBI taxon 741705)
Biosynthetic class: terpene
Locus: JH711575.1, positions 411485-432806. Evidence linking the locus to the compound: Heterologous expression; Enzymatic assays; Gene expression correlated with compound production
Annotation: completeness unknown, quality questionable.

Genes, in cluster order
- CONPUDRAFT_17337 (EIW83690.1): NAD(P)-binding protein. predicted role: biosynthetic, additional; domain order PKS_KR
- CONPUDRAFT_150757 (EIW83691.1): MFS general substrate transporter. predicted role: transport
- CONPUDRAFT_99245 (EIW83692.1): MFS transporter. predicted role: transport
- CONPUDRAFT_50941 (EIW83693.1): terpenoid synthase. predicted role: biosynthetic; domains Terpene_synth_C
- CONPUDRAFT_119059 (EIW83694.1): aldo-keto reductase. predicted role: biosynthetic, additional

References: PMID 35440053, doi:10.1186/s12934-022-01791-8

This cluster makes (+)-δ-cadinol (MIBiG BGC0002707).

Compounds
- (+)-δ-cadinol